BioModels MODEL1006230075: Perelson1993_HIVinfection_CD4Tcells_ModelC

Publication: PMID 8096155

This a model from the article:
Dynamics of HIV infection of CD4+ T cells.
Perelson AS, Kirschner DE, De Boer R. Math Biosci 1993 Mar;114(1):81-125 8096155 ,
Abstract:
We examine a model for the interaction of HIV with CD4+ T cells that considers four populations: uninfected T cells, latently infected T cells, actively infected T cells, and free virus. Using this model we show that many of the puzzling quantitative features of HIV infection can be explained simply. We also consider effects of AZT on viral growth and T-cell population dynamics. The model exhibits two steady states, an uninfected state in which no virus is present and an endemically infected state, in which virus and infected T cells are present. We show that if N, the number of infectious virions produced per actively infected T cell, is less a critical value, Ncrit, then the uninfected state is the only steady state in the nonnegative orthant, and this state is stable. For N > Ncrit, the uninfected state is unstable, and the endemically infected state can be either stable, or unstable and surrounded by a stable limit cycle. Using numerical bifurcation techniques we map out the parameter regimes of these various behaviors. oscillatory behavior seems to lie outside the region of biologically realistic parameter values. When the endemically infected state is stable, it is characterized by a reduced number of T cells compared with the uninfected state. Thus T-cell depletion occurs through the establishment of a new steady state. The dynamics of the establishment of this new steady state are examined both numerically and via the quasi-steady-state approximation. We develop approximations for the dynamics at early times in which the free virus rapidly binds to T cells, during an intermediate time scale in which the virus grows exponentially, and a third time scale on which viral growth slows and the endemically infected steady state is approached. Using the quasi-steady-state approximation the model can be simplified to two ordinary differential equations the summarize much of the dynamical behavior. We compute the level of T cells in the endemically infected state and show how that level varies with the parameters in the model. The model predicts that different viral strains, characterized by generating differing numbers of infective virions within infected T cells, can cause different amounts of T-cell depletion and generate depletion at different rates. Two versions of the model are studied. In one the source of T cells from precursors is constant, whereas in the other the source of T cells decreases with viral load, mimicking the infection and killing of T-cell precursors.(ABSTRACT TRUNCATED AT 400 WORDS)
This model was taken from the CellML repository and automatically converted to SBML.
The original model was: Perelson AS, Kirschner DE, De Boer R. (1993) - version=1.0
The original CellML model was created by:
Ethan Choi
The University of Auckland


Rules and equations
- d(T)/dt = s_V - mu_T * T + r * T * (1 - (T + T_1 + T_2) / T_max) - k_1 * V * T
- d(T_1)/dt = k_1 * V * T - mu_T * T_1 - k_2 * T_1
- d(T_2)/dt = k_2 * T_1 - mu_b * T_2
- d(V)/dt = N * mu_b * T_2 - k_1 * V * T - mu_V * V
- s_V = theta * s / (theta + V)
- T_tot = T + T_1 + T_2
- N = {N_initial if time < tau; N_AZT if time >= tau}

Parameters
s = 10; r = 0.03; T_max = 1500; mu_T = 0.02; theta = 1; T = 1000; k_1 = 2.4e-05; T_1 = 0; k_2 = 0.003; mu_b = 0.24; T_2 = 0; mu_V = 2.4
V = 0.001; tau = 1096; N_initial = 1400; N_AZT = 1050